Organisms with evidence: Brassica napus, Glycine max, Hordeum vulgare, Oryza sativa, Pisum sativum, Ricinus communis, Solanum lycopersicum, Solanum tuberosum, Spinacia oleracea, Zea mays, Arabidopsis thaliana
Source: PlantCyc 17.0

Reactions in order (part 3 of 3):
12. 3-phospho-D-glycerate <=> 2-phospho-D-glycerate (EC 5.4.2.11)
   no enzyme is linked to this step in the database
13. 3-phospho-D-glycerate <=> 2-phospho-D-glycerate (EC 5.4.2.12)
   enzyme: phosphoglycerate mutase [Zea mays], encoded by PGAM-i; evidence: PMID 2480892. Note: The phosphoglycerate mutase isolated from maize was shown to catalyze the interconversion of glycerate-3-phosphate and glycerate-2-phosphate in a 2,3-biphosphoglycerate-independent fashion. Unlike yeast and human phosphoglycerate mutases which appear to be tetrameric, the maize isomer is monomeric.
   enzyme: phosphoglycerate mutase [Ricinus communis], gene not recorded; located in plastid; evidence: PMID 3004361. Note: Two enzymes with phosphoglycomutase activity were isolated from the endosperm of Ricinus communis (Castor oil plants) seeds harvested 30 to 40 days after anthesis; one plastidic, the other cytosolic. The plastidic protein (this protein) was purified to a specific activity of 83.8 μmol.min^-1.mgprotein-1. The purified enzyme could be kept at -20°C in 10 mM K-phosphate containing 20-25% glycerol for at least one month without any loss of activity. However, at pH values lower than 6.8, activity decreases rapidly, and at pH 5.5 the enzyme is completely inactivated after 8h at 4°C. By contrast, when the enzyme is kept at pH 11.0 for 24h at 4°C, only 15% of activity is lost. A 50% decrease in activity was determined after 50 min at 50°C and 8 min at 60°C (the enzyme was not protected from inactivation by 3-phospho-D-glycerate, 2-phospho-D-glycerate, 2,3-diphospho-D-glycerate or phosphate). A variety of metabolic effectors (listed in ) were tested to determine their influence on the enzyme activity. None of them had any effect on the enzyme. Moreover, no divalent cations were required for activity.
   enzyme: phosphoglycerate mutase [Ricinus communis], gene not recorded; evidence: PMID 3004361. Note: Two enzymes with phosphoglycomutase activity were isolated from the endosperm of Ricinus communis (Castor oil plants) seeds harvested 30 to 40 days after anthesis; one plastidic, the other cytosolic. The cytosolic protein (this protein) was partially purified to a specific activity of 622.5 μmol.min^-1.mgprotein-1. The purified enzyme could be kept at -20°C in 10 mM K-phosphate containing 20-25% glycerol for at least one month without any loss of activity. However, at pH values lower than 6.8, activity decreases rapidly, and at pH 5.5 the enzyme is completely inactivated after 8h at 4°C. By contrast, when the enzyme is kept at pH 11.0 for 24h at 4°C, only 15% of activity is lost. A 50% decrease in activity was determined after 125 min at 50°C and 25 min at 60°C (the enzyme was not protected from inactivation by 3-phospho-D-glycerate, 2-phospho-D-glycerate, 2,3-diphospho-D-glycerate or phosphate). A variety of metabolic effectors (listed in ) were tested to determine their influence on the enzyme activity. None of them had any effect on the enzyme. Moreover, no divalent cations were required for activity.
   follows step 11
14. 2-phospho-D-glycerate <=> phosphoenolpyruvate + H2O (EC 4.2.1.11)
   enzyme: enolase [Arabidopsis thaliana], encoded by AT2G36530; evidence: PMID 12032082. Note: An Arabidopsis thaliana mutant (los2) was characterized, which exhibits a wilting phenotype under cold and light growth conditions (no phenotype was observed under dark cold or normal growth conditions). The point mutation was identified in the LOS gene which was predicted to encode a protein with enolase (phosphopyruvate hydratase) activity. The gene was heterologously expressed in E. coli where its function was confirmed. Expression of the los2 mutant gene produced a protein with a significantly reduced activity at 22°C. Tissue extracts of the mutant Arabidopsis plants also had a significantly lower enolase activity at 22°C.
   enzyme: enolase [Ricinus communis], gene not recorded; activated by Mg2+; inhibited by 2-phosphoglycolate (competitive), pyrophosphate (competitive), Ni2+ (competitive), fluoride, Ca2+ (noncompetitive); evidence: PMID 6486806. Note: Enolases catalyze the freely reversible interconversion between 2-phosphoglycerate (2PGA) and phosphoenolpyruvate (PEP). This enolase has an absolute requirement for divalent metal ions (Mg2+ displaying the highest activity increase; Km value of 1.4 mM). Another enolase was isolated from spinach chloroplasts. Both enolases share identical pH optima of 7.5 in the direction of PEP formation but have distinct optima for the reverse reaction of 2PGA formation: 7.8 for the cytosolic isozyme and 6.0 for the plastidic isozyme. A Ki value of 0.4 mM was determined for the competitive inhibitor 2-phosphoglycolate.
   enzyme: enolase [Hevea brasiliensis], encoded by ENO1; evidence: PMID 11106410. Note: A gene encoding a protein with enolase activity was isolated from fresh latex of Hevea brasiliensis (rubber tree clone RRIM 600) using degenerate primers designed using conserved regions of several plant enolases. The gene was recombinantly expressed in E. coli. The recombinant protein was purified and assessed for activity, which was shown to be that of an enolase with a specific activity of 22 U.mg^-1 protein. It was shown that this protein has allergenic properties: 14.5% of patients with a latex allergy possessed IgEs binding to the enolase.
   enzyme: phosphopyruvate hydratase [Arabidopsis thaliana], encoded by AT1G74030; located in plastid
   enzyme: enolase [Ricinus communis], gene not recorded; activated by Mg2+; inhibited by pyrophosphate (competitive), Ca2+ (competitive), fluoride, Ni2+ (competitive), 2-phosphoglycolate (competitive); evidence: PMID 6486806. Note: Enolases catalyze the freely reversible interconversion between 2-phosphoglycerate (2PGA) and phosphoenolpyruvate (PEP). This enolase has an absolute requirement for divalent metal ions (Mg2+ displaying the highest activity increase; Km value of 1.4 mM). Another enolase was isolated from spinach cytosol. Both enolases share identical pH optima of 7.5 in the direction of PEP formation but have distinct optima for the reverse reaction of 2PGA formation: 6.0 for the plastidic isozyme and 7.8 for the cytosolic isozyme. A Ki value of 0.8 mM was determined for the competitive inhibitor 2-phosphoglycolate. Although the enzyme is able to work in a reversible fashion, the acidic pH optimum in the reverse direction (PEP formation) and the relatively high PEP Km would combine to render the plastid enolase effectively irreversible in vivo, perhaps contributing to the unidirectionality of the carbon flow.
   follows step 12
15. H+ + phosphoenolpyruvate + ADP => pyruvate + ATP (EC 2.7.1.40)
   enzyme: pyruvate kinase [Brassica napus], gene not recorded; activated by D-gluconate 6-phosphate (allosteric); inhibited by oxalate, 2-oxoglutarate, citrate; located in plastid; evidence: PMID 11913971. Note: Pyruvate kinase is an important regulatory enzyme of glycolysis that catalyzes the irreversible phosphorylation of ADP at the expense of phosphoenolpyruvate (PEP), yielding pyruvate and ATP. Although pyruvate kinase is located in the cytosol of eukaryotic cells, it is also known to exist in the plastids of vascular plants and green algae. In plants, pyruvate kinase is thought to be a primary regulator of glycotytic flux to pyruvate. The plastidic (leucoplast) pyruvate kinase purified from Brassica napus has a specific activity of 28 μmol PEP utilized/min/mg protein. This heterohexameric (α and β subunits) protein has the interesting kinetic feature of being activated by 6-P gluconate, the product of the first committed step of the oxidative pentose-P pathway, an essential generator of reducing power (NADPH).
   enzyme: pyruvate kinase [Brassica napus], gene not recorded; activated by L-aspartate (allosteric); inhibited by rutin, L-glutamate (allosteric), quercetin, oxalate; evidence: PMID 10880971. Note: Pyruvate kinase is an important regulatory enzyme of glycolysis that catalyzes the irreversible phosphorylation of ADP at the expense of phosphoenolpyruvate (PEP), yielding pyruvate and ATP. Although pyruvate kinase is located in the cytosol of eukaryotic cells, it is also known to exist in the plastids of vascular plants and green algae. In plants, pyruvate kinase is thought to be a primary regulator of glycotytic flux to pyruvate. The cytosolic pyruvate kinase (PKc) purified from Brassica napus has a specific activity of 51 μmol PEP utilized/min/mg protein. This homotetrameric protein exhibits a broad pH profile centered at about 6.8 although increased catalytic efficiency for PEP and inhibitor sensitivity is reported at pH 7.4. It also displays an absolute dependence for both K+ and Mg2+ and a nonabsolute specificity for ADP, with good use of alternative purine and pyrimidine nucleotide diphosphates (particularly UDP). Notably, L-glutamate is an effective inhibitor whilst L-aspartate acts as activator for PKc. Oxalate, which shares a close structural similarity with the enolate form of pyruvate, was also shown to act as potent inhibitor of PKc.
   enzyme: pyruvate kinase [Brassica rapa], gene not recorded; activated by L-aspartate, CMP (allosteric), UDP (allosteric), GDP, L-tryptophan, 3-phospho-D-glycerate, GMP, AMP, phosphate; inhibited by ATP (noncompetitive), Ca2+, ATP (competitive), Ni2+, oxalate (competitive), oxalate (noncompetitive), citrate, fumarate; located in leucoplast; evidence: PMID 10412228. Note: An enzyme with plastidic pyruvate kinase activity was isolated from leucoplast of developing seeds of Brassica rapa. The enzyme has a molecular mass of 266 kDa, comparable to that of the enzyme isolated from germinating Ricinus communis endosperm. Although the enzyme is most probably a complex, its exact structure was not determined. The enzyme was shown to have a strict requirement for both the divalent ion Mg2+ and the univalent ion K+. No possible substitutes were identified. The enzyme has a broad optimum pH spectrum between 6.8-7.8. ATP and oxalate were two strong inhibitors which are both competitive with respect to PEP and non-competitive with respect to ADP. A number of other inhibitors as well as activators were identified in this study.
   enzyme: pyruvate kinase [Arabidopsis thaliana], encoded by AT1G32440; located in chloroplast stroma; evidence: PMID 17557808, 17892448. Note: The Arabidopsis genome has 14 predicted pyruvate kinase genes. Three were experimentally shown located in the chloroplast and have pyruvate enzyme activities. One encodes the alpha subunit (PKp1, or PKp-alpha), two for the beta subunit (PKp2 and PKp3, or PKp-beta1 and PKp-beta2, respectively). The native enzyme is a hetero-octamer, in a composition of 4alpha4beta. Both alpha and beta subunits are required for enzyme activity. The alphabeta1 composition is more active. Its Vmax is 2-fold higher than that of the alphabeta2 enzyme. The alphabeta1 enzyme also has a lower Km for PEP and ADP, lower sensitivity to activator and inhibitor, and ability to use other NDPs more efficiently. The alphabeta2 enzyme is less active and more susceptible to metabolite-state regulation. It is not clear of what special roles the alphabeta2 enzyme plays.
   enzyme: pyruvate kinase [Musa acuminata], gene not recorded; inhibited by L-glutamate (allosteric), ATP (allosteric), β-D-fructofuranose 1,6-bisphosphate; evidence: PMID 11104698. Note: An enzyme with cytosolic pyruvate kinase activity was isolated from the pulp of peeled banana (Musa acuminata) fruits. The enzyme was purified 543-fold to a final specific activity of 59.7 units/mg. The purified enzyme is relatively heat-stable because it retained 92% of its activity following 5 min of inculation at 55°C. The protein cross-reacts strongly to antibodies raised against the Brassica napus PKc enzyme whereas no cross-reaction is observed using Ricinus communis PKp-raised antibodies. The enzyme display a broad profile of optimum pH centered around 6.9. Moreover, it shows an absolute requirement for both a univalent and a divalent cation such as the K+/Mg2+ or NH4+/Mn2+ pairs (although the latter pair has a lower catalytic efficiency than with the former). Unlike Ricinus communis PKc, this enzyme did not show any substrate inhibition by ADP. A large number of potential inhibitors were assayed at both pH 6.9 and 7.5. L-Glutamate and MgATP were the two most effective inhibitors. Fructose 1,6-bisphosphate also led to a relative decrease in activity. Note: Although this enzyme is referred to as 'cytosolic' by the authors, this statement was not experimentally verified in the publication other than through recognition by antibodies raised against the plastidic or cytosolic pyruvate kinases of other plant species. An enzyme with cytosolic pyruvate kinase activity was isolated from the pulp of peeled banana (Musa acuminata) fruits. The enzyme was purified 543-fold to a final specific activity of 59.7 units/mg. The purified enzyme is relatively heat-stable because it retained 92% of its activity following 5 min of inculation at 55°C. The protein cross-reacts strongly to antibodies raised against the Brassica napus PKc enzyme whereas no cross-reaction is observed using Ricinus communis PKp-raised antibodies. The enzyme display a broad profile of optimum pH centered around 6.9. Moreover, it shows an absolute requirement for both a univalent and a divalent cation such as the K+/Mg2+ or NH4+/Mn2+ pairs (although the latter pair has a lower catalytic efficiency than with the former). Unlike Ricinus communis PKc, this enzyme did not show any substrate inhibition by ADP. A large number of potential inhibitors were assayed at both pH 6.9 and 7.5. L-Glutamate and MgATP were the two most effective inhibitors. Fructose 1,6-bisphosphate also led to a relative decrease in activity. Note: Although this enzyme is referred to as 'cytosolic' by the authors, this statement was not experimentally verified in the publication other than through recognition by antibodies raised against the plastidic or cytosolic pyruvate kinases of other plant species. An enzyme with cytosolic pyruvate kinase activity was isolated from the pulp of peeled banana (Musa acuminata) fruits. The enzyme was purified 543-fold to a final specific activity of 59.7 units/mg. The purified enzyme is relatively heat-stable because it retained 92% of its activity following 5 min of inculation at 55°C. The protein cross-reacts strongly to antibodies raised against the Brassica napus PKc enzyme whereas no cross-reaction is observed using Ricinus communis PKp-raised antibodies. The enzyme display a broad profile of optimum pH centered around 6.9. Moreover, it shows an absolute requirement for both a univalent and a divalent cation such as the K+/Mg2+ or NH4+/Mn2+ pairs (although the latter pair has a lower catalytic efficiency than with the former). Unlike Ricinus communis PKc, this enzyme did not show any substrate inhibition by ADP. A large number of potential inhibitors were assayed at both pH 6.9 and 7.5. L-Glutamate and MgATP were the two most effective inhibitors. Fructose 1,6-bisphosphate also led to a relative decrease in activity. Note: Although this enzyme is referred to as 'cytosolic' by the authors, this statement was not experimentally verified in the publication other than through recognition by antibodies raised against the plastidic or cytosolic pyruvate kinases of other plant species.
   enzyme: pyruvate kinase [Arabidopsis thaliana], gene not recorded; located in chloroplast stroma; evidence: PMID 17892448, 17557808. Note: The Arabidopsis genome has 14 predicted pyruvate kinase genes. Three were experimentally shown located in the chloroplast and have pyruvate enzyme activities. One encodes the alpha subunit (PKp1, or PKp-alpha), two for the beta subunit (PKp2 and PKp3, or PKp-beta1 and PKp-beta2, respectively). The native enzyme is a hetero-octamer, in a composition of 4alpha4beta. Both alpha and beta subunits are required for enzyme activity. The alphabeta1 composition is more active. Its Vmax is 2-fold higher than that of the alphabeta2 enzyme. The alphabeta1 enzyme also has a lower Km for PEP and ADP, lower sensitivity to activator and inhibitor, and ability to use other NDPs more efficiently. The alphabeta2 enzyme is less active and more susceptible to metabolite-state regulation. It is not clear of what special roles the alphabeta2 enzyme plays.
   follows step 16
16. H2O + pyruvate + ATP <=> 2 H+ + phosphate + phosphoenolpyruvate + AMP (EC 2.7.9.2)
   no enzyme is linked to this step in the database
17. pyruvate + NADH + H+ <=> (S)-lactate + NAD+ (EC 1.1.1.27)
   enzyme: L-lactate dehydrogenase [Solanum tuberosum], gene not recorded; activated by glycerol 2-phosphate, 3-phospho-D-glycerate; inhibited by NAD+, oxalate, GTP, ATP, ADP, phosphoenolpyruvate, UTP; evidence: PMID 4144124. Note: Under anaerobic conditions, most plants produce ethanol. Many also produce lactate. The production of lactate from pyruvate is catalyzed by L-lactate dehydrogenase. The L-lactate dehydrogenase purified from tubers of Solanum tuberosum is inhibited by ATP. This inhibition is most pronounced at low pH values and is non-competitive with respect to pyruvate and competitive with respect to NADH. The enzyme is active with L-lactate but not D-lactate, and at pH 7.8, the ratio Vmax (lactate oxidation)/Vmax (pyruvate reduction) is 0.18. It has been proposed that lactate dehydrogenase functions as a control enzyme for alcohol production: alcohol production requires the decarboxylation of pyruvate; pyruvate decarboxylase has extremely low activity at neutral to alkaline pH values. Thus pyruvate decarboxylation and alcohol production benefit from the acidification resulting from lactate production by L-lactate dehydrogenase.
18. H+ + pyruvate => acetaldehyde + CO2 (EC 4.1.1.1)
   enzyme: pyruvate decarboxylase [Zea mays], gene not recorded. Note: A pyruvate decarboxylase (PDC), catalyzing the decarboxylation of pyruvate to acetaldehyde, was isolated from roots of anaerobically treated maize seedlings. Under anaerobic conditions, the activity of this enzyme is greatly enhanced. The cytoplasmic pH is thought to regulate PDC activity: under aerobically metabolizing tissue the cytoplasmic pH renders PDC inactive; the pH of anaerobically metabolizing tissues is significantly lower and allows PDC function. Moreover, root PDC is cooperative with respect to pyruvate at physiological (anaerobic) cytoplasmic pH of 6.6, with a Hill coefficient increasing with decreasing pyruvate concentrations. This cooperative binding decreases as pH decreases rendering the enzyme less dependent upon pyruvate for activation. Potassium was shown to act as competitive inhibitor of root PDC but not phosphate.
   enzyme: pyruvate decarboxylase [Pisum sativum], encoded by PDC1; evidence: PMID 8647075. Note: A cDNA clone was isolated from anaerobically treated roots of Pisum sativum. The enzymes were also purified from one day old imbibed seeds. The cDNA was cloned in E.coli and functionally characterized.
   enzyme: pyruvate decarboxylase [Populus trichocarpa], gene not recorded; evidence: PMID 16665586. Note: ** Please note that this enzyme was characterized from Populus deltoides. An enzyme with pyruvate decarboxylase (PDC) actvity was purified from leaf veins of Populus deltoides. The enzyme was purified by ammonium sulfate precipitation and phenyl sepharose chromatography. The activity of PDC was highly localized to the viens, followed by the petioles. The PDC has a high affinity for pyruvate and rapidly decarboxylates it to acetaldehyde and CO2. The purified PDC also decarboxylates 2-ketobutyric acid.
19. acetaldehyde + NADH + H+ <=> ethanol + NAD+ (EC 1.1.1.1)
   enzyme: alcohol dehydrogenase [Arabidopsis thaliana], encoded by ADH (AT1G77120); evidence: PMID 2277648
   enzyme: alcohol dehydrogenase [Pisum sativum], encoded by adh; evidence: PMID 3309331. Note: A cDNA clone was isolated from anaerobically treated pisum sativum cv greenfest cells. The cDNA encoded a gene that was homologous with maize adh1 and adh2. A fusion product of a short stretch of the promoter with a reporter gene was introduced by electroporation into nicotiana plumbaginifolia. Incubation of the transfected protoplasts under anaerobic conditions resulted in increase of transient expression of the gene.
   enzyme: alcohol dehydrogenase [Zea mays], encoded by ADH1; evidence: PMID 16593188, 6328449. Note: A cDNA clone was isolated from anaerobically treated roots of maize seedlings. The cDNA encoded one of two alcohol dehydrogenase (ADH1) from the maize genome sequence. Maize ADH1 amino acid sequence is 50% homologous to that of horse liver ADH but is only 20% homologous to yeast ADH.
   enzyme: alcohol dehydrogenase [Nicotiana tabacum], encoded by ADH2; evidence: PMID 15821883. Note: The Nicotiana tabacum ADH2 gene encodes a protein with dual activities: an UDP-glucose dehydrogenase and an alcohol dehydrogenase activity. The enzyme was both purified from 3 day-old xylogenic cultured tobacco cells and as a recombinant protein expressed in E.coli. The enzyme was shown to require NAD+ both in the presence of UDP-glucose and ethanol. The enzyme has a pI of 6.2.
   enzyme: alcohol dehydrogenase [Solanum tuberosum], encoded by ADH1; evidence: PMID 2102855. Note: A cDNA clone was isolated from solanum tuber tissues that were treated with stress such as arachidonic acid or anaerobiosis. The cDNA encoded a sequence which shared identity with alcohol dehydrogenase and the gene was named ADH1. When recombinantly expressed in E.coli and functionally characterized, its actvity as an adh was confirmed. The transcripts accumulated in stressed tissues like the stem and leaves.
   enzyme: alcohol dehydrogenase [Chlamydomonas reinhardtii], encoded by ADH1 (Cre20.g758200.t1.1); located in chloroplast; evidence: PMID 17932292, 14756315. Note: ADH1 encodes a dual function alcohol dehydrogenase / acetaldehyde dehydrogenase. It appears to be active under anoxic conditions and participates in two different anaerobic ethanol production pathways in Chlamydomonas.
   enzyme: alcohol dehydrogenase [Glycine max], gene not recorded; inhibited by pyrazole. Note: The dimeric alcohol dehydrogenase (ADH) is involved in the conversion of aldehyde to ethanol. It is involved in the second step on conversion of pyruvate to ethanol, a conversion that provides NAD+ to maintain glycolysis under anaerobic conditions. In plants such as maize, tomato and barley, ADH synthesis is induced by anoxia during flooding. Soybean ADH was purified to homogeneity from soya embryos. A variety of substrates were tested: both n- and iso- C2 to C8 aliphatic alcohols were viable substrates (although the enzyme activity diminished with increased chain length after C5), small unsaturated alcohols such as allyl alcohol were also good substrates. The enzyme was not active with aromatic alcohols and methanol. The 2D gel analysis showed that the homogenous preparation of the enzyme in fact contained four isoforms of the 37kDa ADH monomers with distinct isoelectric points. This result corroborates the observed unusual biphasic kinetics of the ADH preparation for NAD+ (Kms of 9 and 71 μM).

Genes (45): SUS3, SUS4, SUS1, G-6862, SUS6, SUS5, SUS2, AT3G03250, AT5G52560, AT2G35020, USP, UGGPase, PGM, GPIS, PGI1, AT1G50460, AT1G47840, HXK1, Hxk2, AT3G20040, AT4G37840, FINS1, HCEF1, AT4G32840, AT5G56630, AT5G61580, AT4G26270, AT4G29220, AT3G55440, AT2G21170, GapCp-1, GapCp1, GapCp-2, AT3G26650, GAPC, PGAM-i, AT2G36530, ENO1, AT1G74030, AT1G32440, PDC1, ADH, adh, ADH1, ADH2

Pathway name: superpathway of anaerobic sucrose degradation (part 3 of 3)
